TPH2 (Homo sapiens): relations recorded in Comparative Toxicogenomics Database
Gene-to-gene relations here were derived automatically, often by joining two papers through a shared chemical. They need not mean that one gene acts on the other.

TPH2 is affected by 8-Br-cAMP [PMID 22079614]; CGP 52608 [PMID 28238834]; N-Nitrosopyrrolidine [PMID 32234424]; O-methyleugenol [PMID 32234424]; aflatoxin B1 [PMID 27153756]; benzo[a]pyrene [PMID 27901495, 30157460, 32234424]; benzo[e]pyrene [PMID 30157460]; methapyrilene [PMID 30157460]; valproic acid [PMID 34742744].
TPH2 is in a complex with RORA.